SBML model, repository sybila/biodivine-boolean-models: source.raw


Species
- TCR: levels 0-1. TCR is an input node marked with an auto-regulation.
- CD28: levels 0-1. CD28 is an input node marked with an auto-regulation.
- TLR5: levels 0-1. TLR5 is an input node marked with an auto-regulation.
- CD4: levels 0-1
- CD45: levels 0-1
- CD6: levels 0-1
- MyD88: levels 0-1
- TICAM1: levels 0-1
- TRAF6: levels 0-1
- TCRp: levels 0-1
- CD28p: levels 0-1
- CD6p: levels 0-1
- LCKr: levels 0-1
- LCK: levels 0-1
- FYN: levels 0-1
- ABL1: levels 0-1
- ZAP70: levels 0-1
- LAT: levels 0-1
- LCP2: levels 0-1
- PI3K: levels 0-1
- PIK3AP1: levels 0-1
- IRAK4: levels 0-1
- IRAK1: levels 0-1
- CSK: levels 0-1
- DAG: levels 0-1
- DGKZ: levels 0-1
- MAP4K3: levels 0-1
- PKCtheta: levels 0-1
- GAB2: levels 0-1
- GRAP2: levels 0-1
- RASA1: levels 0-1
- VAV1: levels 0-1
- VAV2: levels 0-1
- GRB2: levels 0-1
- SOS: levels 0-1
- GSK3b: levels 0-1
- MAP4K1: levels 0-1
- GADD45A: levels 0-1
- IKBKG: levels 0-1
- NFKBIA: levels 0-1
- IKBKB: levels 0-1
- JNK: levels 0-1
- ERK: levels 0-1
- P38a: levels 0-1
- IP3: levels 0-1
- ITK: levels 0-1
- Malt1: levels 0-1
- MAP2K1: levels 0-1
- MAP3K1: levels 0-1
- MAP2K4: levels 0-1
- MAP3K11: levels 0-1
- PDPK1: levels 0-1
- PIK3R1: levels 0-1
- PIP3: levels 0-1
- Akt: levels 0-1
- PLCg: levels 0-1
- Foxo1: levels 0-1
- CDKN1B: levels 0-1
- CDKN1A: levels 0-1
- Bclxl: levels 0-1
- RHEBL1: levels 0-1
- CBLB: levels 0-1
- CCBLp: levels 0-1
- CCBL: levels 0-1
- CDC42: levels 0-1
- PTEN: levels 0-1
- INPP5D: levels 0-1
- PTPN6: levels 0-1
- PTPN11: levels 0-1
- PTPN22: levels 0-1
- TNFAIP3: levels 0-1
- DUSP: levels 0-1
- PAG1: levels 0-1
- PPP3C: levels 0-1
- RCAN1: levels 0-1
- CALM1: levels 0-1
- Camk2: levels 0-1
- Camk4: levels 0-1
- CARD11a: levels 0-1
- CARD11: levels 0-1
- Akap5: levels 0-1
- BAD: levels 0-1
- Bcl10: levels 0-1
- Ca: levels 0-1
- Cabin1: levels 0-1
- RAC1p1: levels 0-1
- RAC1p2: levels 0-1
- RAC1: levels 0-1
- RAF1: levels 0-1
- HRAS: levels 0-1
- RASGRP1: levels 0-1
- TXK: levels 0-1
- RPS6KA1: levels 0-1
- SH3BP2: levels 0-1
- WAVE: levels 0-1
- WAS: levels 0-1
- HCLS1: levels 0-1
- ARP: levels 0-1
- mTOR: levels 0-1
- MAP3K8: levels 0-1
- Kinases: levels 0-1
- NFKB1: levels 0-1
- TAK1: levels 0-1
- TAB: levels 0-1
- TAK1c: levels 0-1
- MAP2K2: levels 0-1
- MAP2K3: levels 0-1
- MAP2K7: levels 0-1
- RPS6KA2: levels 0-1
- MKNK1: levels 0-1
- RPS6KA5: levels 0-1
- MAPKAPK2: levels 0-1
- ZFP36: levels 0-1
- Cyc1: levels 0-1
- FOS: levels 0-1
- JUN: levels 0-1
- NFkB: levels 0-1
- AP1: levels 0-1
- NFAT: levels 0-1
- CREB1: levels 0-1
- CTNNB1: levels 0-1
- SRF: levels 0-1
- ActinRem: levels 0-1
- PICytokines: levels 0-1
- AICytokines: levels 0-1
- CellCycleProg: levels 0-1
- Survival: levels 0-1
- Anergy: levels 0-1

Logical rules
- TCR: level 1 if TCR = 1; otherwise 0
   inputs: TCR (activates)
- CD28: level 1 if CD28 = 1; otherwise 0
   inputs: CD28 (activates)
- TLR5: level 1 if TLR5 = 1; otherwise 0
   inputs: TLR5 (activates)
- CD4: otherwise 1
- CD45: otherwise 1
- CD6: otherwise 1
- MyD88: level 1 if TLR5 = 1; otherwise 0
   inputs: TLR5 (activates)
- TICAM1: level 1 if TLR5 = 1; otherwise 0
   inputs: TLR5 (activates)
- TRAF6: level 1 if IRAK1 = 1; otherwise 0
   inputs: IRAK1 (activates)
- TCRp: level 1 if TCR = 1 and LCK = 0 and FYN = 1 and CCBLp = 0 and PTPN22 = 0 or TCR = 1 and LCK = 1 and FYN = 0 and CCBLp = 0 and PTPN22 = 0 or TCR = 1 and LCK = 1 and FYN = 1; otherwise 0
   inputs: TCR (activates), LCK (activates), FYN (activates), CCBLp (inhibits), PTPN22 (inhibits)
- CD28p: level 1 if CD28 = 1 and LCK = 0 and FYN = 1 or CD28 = 1 and LCK = 1; otherwise 0
   inputs: CD28 (activates), LCK (activates), FYN (activates)
- CD6p: level 1 if CD6 = 1 and ZAP70 = 1; otherwise 0
   inputs: CD6 (activates), ZAP70 (activates)
- LCKr: level 1 if CD45 = 0 and LCKr = 1 or CD45 = 1; otherwise 0
   inputs: CD45 (activates), LCKr (activates)
- LCK: level 1 if TCR = 1 and CD4 = 1 and LCKr = 1; otherwise 0
   inputs: TCR (activates), CD4 (activates), LCKr (activates)
- FYN: level 1 if TCR = 1 and LCK = 1 and PTPN6 = 0; otherwise 0
   inputs: TCR (activates), LCK (activates), PTPN6 (inhibits)
- ABL1: level 1 if LCK = 0 and FYN = 1 or LCK = 1; otherwise 0
   inputs: LCK (activates), FYN (activates)
- ZAP70: level 1 if TCRp = 1 and LCK = 0 and FYN = 0 and ABL1 = 1 or TCRp = 1 and LCK = 0 and FYN = 1 or TCRp = 1 and LCK = 1; otherwise 0
   inputs: TCRp (activates), LCK (activates), FYN (activates), ABL1 (activates)
- LAT: level 1 if LCK = 0 and ZAP70 = 1 or LCK = 1; otherwise 0
   inputs: LCK (activates), ZAP70 (activates)
- LCP2: level 1 if CD6p = 0 and ZAP70 = 1 and LAT = 1 and GRAP2 = 0 and PTPN6 = 0 or CD6p = 0 and ZAP70 = 1 and LAT = 1 and GRAP2 = 1 and VAV1 = 0 and PTPN6 = 0 or CD6p = 0 and ZAP70 = 1 and LAT = 1 and GRAP2 = 1 and VAV1 = 1 or CD6p = 1 and ZAP70 = 1 and GRAP2 = 0 and PTPN6 = 0 or CD6p = 1 and ZAP70 = 1 and GRAP2 = 1 and VAV1 = 0 and PTPN6 = 0 or CD6p = 1 and ZAP70 = 1 and GRAP2 = 1 and VAV1 = 1; otherwise 0
   inputs: CD6p (activates), ZAP70 (activates), LAT (activates), GRAP2 (activates), VAV1 (activates), PTPN6 (inhibits)
- PI3K: level 1 if PIK3R1 = 1; otherwise 0
   inputs: PIK3R1 (activates)
- PIK3AP1: level 1 if MyD88 = 1; otherwise 0
   inputs: MyD88 (activates)
- IRAK4: level 1 if MyD88 = 0 and TICAM1 = 1 or MyD88 = 1; otherwise 0
   inputs: MyD88 (activates), TICAM1 (activates)
- IRAK1: level 1 if MyD88 = 0 and TICAM1 = 1 and IRAK4 = 1 or MyD88 = 1 and IRAK4 = 1; otherwise 0
   inputs: MyD88 (activates), TICAM1 (activates), IRAK4 (activates)
- CSK: level 1 if PTPN11 = 0 and PAG1 = 1; otherwise 0
   inputs: PTPN11 (inhibits), PAG1 (activates)
- DAG: level 1 if PLCg = 1; otherwise 0
   inputs: PLCg (activates)
- DGKZ: level 1 if RASGRP1 = 1; otherwise 0
   inputs: RASGRP1 (activates)
- MAP4K3: level 1 if LCK = 1 and PDPK1 = 1; otherwise 0
   inputs: LCK (activates), PDPK1 (activates)
- PKCtheta: level 1 if LCK = 0 and DAG = 1 and MAP4K3 = 0 and VAV1 = 1 and PDPK1 = 0 and Akt = 1 or LCK = 0 and DAG = 1 and MAP4K3 = 0 and VAV1 = 1 and PDPK1 = 1 or LCK = 0 and DAG = 1 and MAP4K3 = 1 and VAV1 = 1 or LCK = 1 and DAG = 1 and VAV1 = 1; otherwise 0
   inputs: LCK (activates), DAG (activates), MAP4K3 (activates), VAV1 (activates), PDPK1 (activates), Akt (activates)
- GAB2: level 1 if ZAP70 = 1 and LAT = 1 and GRAP2 = 1 and GRB2 = 1; otherwise 0
   inputs: ZAP70 (activates), LAT (activates), GRAP2 (activates), GRB2 (activates)
- GRAP2: level 1 if LAT = 1; otherwise 0
   inputs: LAT (activates)
- RASA1: otherwise 1
- VAV1: level 1 if ZAP70 = 1 and PIP3 = 1 and SH3BP2 = 1; otherwise 0
   inputs: ZAP70 (activates), PIP3 (activates), SH3BP2 (activates)
- VAV2: level 1 if PIP3 = 1 and SH3BP2 = 1; otherwise 0
   inputs: PIP3 (activates), SH3BP2 (activates)
- GRB2: level 1 if CD28p = 0 and LAT = 1 or CD28p = 1; otherwise 0
   inputs: CD28p (activates), LAT (activates)
- SOS: level 1 if GRB2 = 1; otherwise 0
   inputs: GRB2 (activates)
- GSK3b: level 1 if Akt = 0; otherwise 0
   inputs: Akt (inhibits)
- MAP4K1: level 1 if LAT = 1; otherwise 0
   inputs: LAT (activates)
- GADD45A: otherwise 1
- IKBKG: level 1 if TRAF6 = 0 and CARD11a = 1 or TRAF6 = 1 and CARD11a = 0 and TAK1c = 1 or TRAF6 = 1 and CARD11a = 1; otherwise 0
   inputs: TRAF6 (activates), CARD11a (activates), TAK1c (activates)
- NFKBIA: level 1 if IKBKB = 0; otherwise 0
   inputs: IKBKB (inhibits)
- IKBKB: level 1 if PKCtheta = 0 and IKBKG = 1 and TNFAIP3 = 0 and Camk2 = 0 and MAP3K8 = 0 and TAK1c = 1 or PKCtheta = 0 and IKBKG = 1 and TNFAIP3 = 0 and Camk2 = 0 and MAP3K8 = 1 or PKCtheta = 0 and IKBKG = 1 and TNFAIP3 = 0 and Camk2 = 1 or PKCtheta = 0 and IKBKG = 1 and TNFAIP3 = 1 and Camk2 = 0 and MAP3K8 = 1 and TAK1c = 1 or PKCtheta = 0 and IKBKG = 1 and TNFAIP3 = 1 and Camk2 = 1 and MAP3K8 = 0 and TAK1c = 1 or PKCtheta = 0 and IKBKG = 1 and TNFAIP3 = 1 and Camk2 = 1 and MAP3K8 = 1 or PKCtheta = 1 and IKBKG = 1 and TNFAIP3 = 0 or PKCtheta = 1 and IKBKG = 1 and TNFAIP3 = 1 and Camk2 = 0 and MAP3K8 = 0 and TAK1c = 1 or PKCtheta = 1 and IKBKG = 1 and TNFAIP3 = 1 and Camk2 = 0 and MAP3K8 = 1 or PKCtheta = 1 and IKBKG = 1 and TNFAIP3 = 1 and Camk2 = 1; otherwise 0
   inputs: PKCtheta (activates), IKBKG (activates), TNFAIP3 (inhibits), Camk2 (activates), MAP3K8 (activates), TAK1c (activates)
- JNK: level 1 if MAP3K1 = 0 and MAP2K4 = 0 and DUSP = 0 and MAP2K7 = 1 or MAP3K1 = 0 and MAP2K4 = 1 and DUSP = 0 or MAP3K1 = 0 and MAP2K4 = 1 and DUSP = 1 and MAP2K7 = 1 or MAP3K1 = 1 and MAP2K4 = 0 and DUSP = 0 or MAP3K1 = 1 and MAP2K4 = 0 and DUSP = 1 and MAP2K7 = 1 or MAP3K1 = 1 and MAP2K4 = 1; otherwise 0
   inputs: MAP3K1 (activates), MAP2K4 (activates), DUSP (inhibits), MAP2K7 (activates)
- ERK: level 1 if MAP2K1 = 0 and MAP3K8 = 0 and MAP2K2 = 1 or MAP2K1 = 0 and MAP3K8 = 1 or MAP2K1 = 1; otherwise 0
   inputs: MAP2K1 (activates), MAP3K8 (activates), MAP2K2 (activates)
- P38a: level 1 if ZAP70 = 0 and MAP3K1 = 0 and DUSP = 0 and RAC1p1 = 0 and MAP2K3 = 1 or ZAP70 = 0 and MAP3K1 = 0 and DUSP = 0 and RAC1p1 = 1 or ZAP70 = 0 and MAP3K1 = 1 and DUSP = 0 or ZAP70 = 0 and MAP3K1 = 1 and DUSP = 1 and RAC1p1 = 1 and MAP2K3 = 1 or ZAP70 = 1 and GADD45A = 0 and MAP3K1 = 0 and DUSP = 0 or ZAP70 = 1 and GADD45A = 0 and MAP3K1 = 0 and DUSP = 1 and RAC1p1 = 1 and MAP2K3 = 1 or ZAP70 = 1 and GADD45A = 0 and MAP3K1 = 1 and DUSP = 0 or ZAP70 = 1 and GADD45A = 0 and MAP3K1 = 1 and DUSP = 1 and RAC1p1 = 0 and MAP2K3 = 1 or ZAP70 = 1 and GADD45A = 0 and MAP3K1 = 1 and DUSP = 1 and RAC1p1 = 1 or ZAP70 = 1 and GADD45A = 1 and MAP3K1 = 0 and DUSP = 0 and RAC1p1 = 0 and MAP2K3 = 1 or ZAP70 = 1 and GADD45A = 1 and MAP3K1 = 0 and DUSP = 0 and RAC1p1 = 1 or ZAP70 = 1 and GADD45A = 1 and MAP3K1 = 0 and DUSP = 1 and RAC1p1 = 1 and MAP2K3 = 1 or ZAP70 = 1 and GADD45A = 1 and MAP3K1 = 1 and DUSP = 0 or ZAP70 = 1 and GADD45A = 1 and MAP3K1 = 1 and DUSP = 1 and RAC1p1 = 0 and MAP2K3 = 1 or ZAP70 = 1 and GADD45A = 1 and MAP3K1 = 1 and DUSP = 1 and RAC1p1 = 1; otherwise 0
   inputs: ZAP70 (activates), GADD45A (inhibits), MAP3K1 (activates), DUSP (inhibits), RAC1p1 (activates), MAP2K3 (activates)
- IP3: level 1 if PLCg = 1; otherwise 0
   inputs: PLCg (activates)
- ITK: level 1 if LCK = 1 and ZAP70 = 1 and LCP2 = 1 and PIP3 = 1; otherwise 0
   inputs: LCK (activates), ZAP70 (activates), LCP2 (activates), PIP3 (activates)
- Malt1: otherwise 1
- MAP2K1: level 1 if MAP3K1 = 0 and CDC42 = 0 and RAC1p2 = 0 and RAF1 = 1 or MAP3K1 = 0 and CDC42 = 0 and RAC1p2 = 1 or MAP3K1 = 0 and CDC42 = 1 or MAP3K1 = 1; otherwise 0
   inputs: MAP3K1 (activates), CDC42 (activates), RAC1p2 (activates), RAF1 (activates)
- MAP3K1: level 1 if MAP4K1 = 0 and CDC42 = 0 and RAC1p2 = 1 or MAP4K1 = 0 and CDC42 = 1 or MAP4K1 = 1; otherwise 0
   inputs: MAP4K1 (activates), CDC42 (activates), RAC1p2 (activates)
- MAP2K4: level 1 if MAP3K1 = 0 and MAP3K11 = 1 or MAP3K1 = 1; otherwise 0
   inputs: MAP3K1 (activates), MAP3K11 (activates)
- MAP3K11: level 1 if MAP4K1 = 0 and RAC1p1 = 1 or MAP4K1 = 1; otherwise 0
   inputs: MAP4K1 (activates), RAC1p1 (activates)
- PDPK1: level 1 if PIP3 = 0 and MAPKAPK2 = 1 or PIP3 = 1; otherwise 0
   inputs: PIP3 (activates), MAPKAPK2 (activates)
- PIK3R1: level 1 if CD28p = 0 and LCP2 = 0 and PIK3AP1 = 1 and CBLB = 0 or CD28p = 0 and LCP2 = 1 and PIK3AP1 = 1 or CD28p = 1 and LCP2 = 0 and PIK3AP1 = 1 or CD28p = 1 and LCP2 = 1; otherwise 0
   inputs: CD28p (activates), LCP2 (activates), PIK3AP1 (activates), CBLB (inhibits)
- PIP3: level 1 if PI3K = 1 and PTEN = 0 and INPP5D = 0; otherwise 0
   inputs: PI3K (activates), PTEN (inhibits), INPP5D (inhibits)
- Akt: level 1 if PDPK1 = 0 and PIP3 = 1 and mTOR = 1 or PDPK1 = 1 and PIP3 = 1; otherwise 0
   inputs: PDPK1 (activates), PIP3 (activates), mTOR (activates)
- PLCg: level 1 if ZAP70 = 0 and LAT = 1 and LCP2 = 1 and ITK = 0 and TXK = 1 or ZAP70 = 0 and LAT = 1 and LCP2 = 1 and ITK = 1 or ZAP70 = 1 and LAT = 1 and LCP2 = 1; otherwise 0
   inputs: ZAP70 (activates), LAT (activates), LCP2 (activates), ITK (activates), TXK (activates)
- Foxo1: level 1 if Akt = 0; otherwise 0
   inputs: Akt (inhibits)
- CDKN1B: level 1 if Foxo1 = 1; otherwise 0
   inputs: Foxo1 (activates)
- CDKN1A: level 1 if Akt = 0; otherwise 0
   inputs: Akt (inhibits)
- Bclxl: level 1 if BAD = 0 and NFkB = 1; otherwise 0
   inputs: BAD (inhibits), NFkB (activates)
- RHEBL1: level 1 if PDPK1 = 0 and Akt = 1 or PDPK1 = 1; otherwise 0
   inputs: PDPK1 (activates), Akt (activates)
- CBLB: level 1 if LCK = 0 and PKCtheta = 0; otherwise 0
   inputs: LCK (inhibits), PKCtheta (inhibits)
- CCBLp: level 1 if FYN = 1 and CCBL = 1; otherwise 0
   inputs: FYN (activates), CCBL (activates)
- CCBL: otherwise 1
- CDC42: level 1 if VAV1 = 1; otherwise 0
   inputs: VAV1 (activates)
- PTEN: level 1 if LCK = 0 and Foxo1 = 1; otherwise 0
   inputs: LCK (inhibits), Foxo1 (activates)
- INPP5D: level 1 if LCK = 0; otherwise 0
   inputs: LCK (inhibits)
- PTPN6: level 1 if LCK = 0 and FYN = 1 and ERK = 0 or LCK = 1 and ERK = 0; otherwise 0
   inputs: LCK (activates), FYN (activates), ERK (inhibits)
- PTPN11: level 1 if GAB2 = 1; otherwise 0
   inputs: GAB2 (activates)
- PTPN22: otherwise 1
- TNFAIP3: level 1 if NFkB = 1; otherwise 0
   inputs: NFkB (activates)
- DUSP: level 1 if AP1 = 1 and CREB1 = 1; otherwise 0
   inputs: AP1 (activates), CREB1 (activates)
- PAG1: level 1 if TCR = 0 and FYN = 1; otherwise 0
   inputs: TCR (inhibits), FYN (activates)
- PPP3C: level 1 if RCAN1 = 0 and CALM1 = 1 and Akap5 = 0 and Cabin1 = 0; otherwise 0
   inputs: RCAN1 (inhibits), CALM1 (activates), Akap5 (inhibits), Cabin1 (inhibits)
- RCAN1: otherwise 0
- CALM1: level 1 if Ca = 1; otherwise 0
   inputs: Ca (activates)
- Camk2: level 1 if CALM1 = 1; otherwise 0
   inputs: CALM1 (activates)
- Camk4: level 1 if CALM1 = 1; otherwise 0
   inputs: CALM1 (activates)
- CARD11a: level 1 if Malt1 = 1 and CARD11 = 1 and Bcl10 = 1; otherwise 0
   inputs: Malt1 (activates), CARD11 (activates), Bcl10 (activates)
- CARD11: level 1 if PKCtheta = 1; otherwise 0
   inputs: PKCtheta (activates)
- Akap5: otherwise 0
- BAD: level 1 if Akt = 0; otherwise 0
   inputs: Akt (inhibits)
- Bcl10: otherwise 1
- Ca: level 1 if IP3 = 1; otherwise 0
   inputs: IP3 (activates)
- Cabin1: level 1 if Camk4 = 0; otherwise 0
   inputs: Camk4 (inhibits)
- RAC1p1: level 1 if VAV1 = 1 and RAC1 = 1; otherwise 0
   inputs: VAV1 (activates), RAC1 (activates)
- RAC1p2: level 1 if VAV2 = 1 and RAC1 = 1; otherwise 0
   inputs: VAV2 (activates), RAC1 (activates)
- RAC1: otherwise 1
- RAF1: level 1 if HRAS = 1; otherwise 0
   inputs: HRAS (activates)
- HRAS: level 1 if RASA1 = 0 and SOS = 0 and RASGRP1 = 1 or RASA1 = 0 and SOS = 1 or RASA1 = 1 and SOS = 1 and RASGRP1 = 1; otherwise 0
   inputs: RASA1 (inhibits), SOS (activates), RASGRP1 (activates)
- RASGRP1: level 1 if DAG = 1 and PKCtheta = 1 and Ca = 1; otherwise 0
   inputs: DAG (activates), PKCtheta (activates), Ca (activates)
- TXK: level 1 if LCK = 1; otherwise 0
   inputs: LCK (activates)
- RPS6KA1: level 1 if ERK = 1; otherwise 0
   inputs: ERK (activates)
- SH3BP2: level 1 if ZAP70 = 1 and LAT = 1; otherwise 0
   inputs: ZAP70 (activates), LAT (activates)
- WAVE: level 1 if ABL1 = 1 and RAC1p1 = 1; otherwise 0
   inputs: ABL1 (activates), RAC1p1 (activates)
- WAS: level 1 if CDC42 = 1; otherwise 0
   inputs: CDC42 (activates)
- HCLS1: level 1 if ABL1 = 1 and ITK = 1; otherwise 0
   inputs: ABL1 (activates), ITK (activates)
- ARP: level 1 if WAVE = 0 and WAS = 1 and HCLS1 = 1 or WAVE = 1 and HCLS1 = 1; otherwise 0
   inputs: WAVE (activates), WAS (activates), HCLS1 (activates)
- mTOR: level 1 if P38a = 1; otherwise 0
   inputs: P38a (activates)
- MAP3K8: level 1 if IKBKB = 0 and Akt = 1 and NFKB1 = 0 or IKBKB = 1 and Akt = 0 and NFKB1 = 0 or IKBKB = 1 and Akt = 1; otherwise 0
   inputs: IKBKB (activates), Akt (activates), NFKB1 (inhibits)
- Kinases: otherwise 0
- NFKB1: level 1 if IKBKB = 0 and MAP3K8 = 0; otherwise 0
   inputs: IKBKB (inhibits), MAP3K8 (inhibits)
- TAK1: level 1 if TRAF6 = 1 and TAB = 1; otherwise 0
   inputs: TRAF6 (activates), TAB (activates)
- TAB: level 1 if TRAF6 = 1; otherwise 0
   inputs: TRAF6 (activates)
- TAK1c: level 1 if TAK1 = 1; otherwise 0
   inputs: TAK1 (activates)
- MAP2K2: level 1 if MAP3K8 = 1; otherwise 0
   inputs: MAP3K8 (activates)
- MAP2K3: level 1 if TAK1c = 1; otherwise 0
   inputs: TAK1c (activates)
- MAP2K7: level 1 if TAK1c = 1; otherwise 0
   inputs: TAK1c (activates)
- RPS6KA2: level 1 if ERK = 0 and MAPKAPK2 = 1 or ERK = 1; otherwise 0
   inputs: ERK (activates), MAPKAPK2 (activates)
- MKNK1: level 1 if ERK = 0 and P38a = 1 or ERK = 1; otherwise 0
   inputs: ERK (activates), P38a (activates)
- RPS6KA5: level 1 if ERK = 0 and P38a = 1 or ERK = 1; otherwise 0
   inputs: ERK (activates), P38a (activates)
- MAPKAPK2: level 1 if P38a = 1; otherwise 0
   inputs: P38a (activates)
- ZFP36: level 1 if MAPKAPK2 = 0 and ZFP36 = 0 and CREB1 = 1; otherwise 0
   inputs: MAPKAPK2 (inhibits), ZFP36 (inhibits), CREB1 (activates)
- Cyc1: level 1 if GSK3b = 0; otherwise 0
   inputs: GSK3b (inhibits)
- FOS: level 1 if ERK = 0 and RPS6KA5 = 1 and SRF = 1 or ERK = 1 and SRF = 1; otherwise 0
   inputs: ERK (activates), RPS6KA5 (activates), SRF (activates)
- JUN: level 1 if GSK3b = 0 and JNK = 1; otherwise 0
   inputs: GSK3b (inhibits), JNK (activates)
- NFkB: level 1 if NFKBIA = 0 and IKBKB = 0 and Akt = 0 and Camk4 = 1 and NFKB1 = 0 or NFKBIA = 0 and IKBKB = 0 and Akt = 1 and NFKB1 = 0 or NFKBIA = 0 and IKBKB = 1 and NFKB1 = 0; otherwise 0
   inputs: NFKBIA (inhibits), IKBKB (activates), Akt (activates), Camk4 (activates), NFKB1 (inhibits)
- AP1: level 1 if FOS = 1 and JUN = 1; otherwise 0
   inputs: FOS (activates), JUN (activates)
- NFAT: level 1 if PPP3C = 1 and Kinases = 0; otherwise 0
   inputs: PPP3C (activates), Kinases (inhibits)
- CREB1: level 1 if Camk2 = 0 and Camk4 = 0 and RPS6KA1 = 0 and RPS6KA2 = 0 and RPS6KA5 = 1 or Camk2 = 0 and Camk4 = 0 and RPS6KA1 = 0 and RPS6KA2 = 1 or Camk2 = 0 and Camk4 = 0 and RPS6KA1 = 1 or Camk2 = 0 and Camk4 = 1 or Camk2 = 1; otherwise 0
   inputs: Camk2 (activates), Camk4 (activates), RPS6KA1 (activates), RPS6KA2 (activates), RPS6KA5 (activates)
- CTNNB1: level 1 if GSK3b = 0; otherwise 0
   inputs: GSK3b (inhibits)
- SRF: level 1 if ERK = 0 and CDC42 = 0 and RAC1p2 = 1 or ERK = 0 and CDC42 = 1 or ERK = 1; otherwise 0
   inputs: ERK (activates), CDC42 (activates), RAC1p2 (activates)
- ActinRem: level 1 if ARP = 1; otherwise 0
   inputs: ARP (activates)
- PICytokines: level 1 if ZFP36 = 0 and NFkB = 1 and AP1 = 1 and NFAT = 1; otherwise 0
   inputs: ZFP36 (inhibits), NFkB (activates), AP1 (activates), NFAT (activates)
- AICytokines: level 1 if ZFP36 = 0 and AP1 = 1 and NFAT = 1 and CREB1 = 1; otherwise 0
   inputs: ZFP36 (inhibits), AP1 (activates), NFAT (activates), CREB1 (activates)
- CellCycleProg: level 1 if CDKN1B = 0 and CDKN1A = 0 and NFkB = 1 and AP1 = 1 and NFAT = 1 and CREB1 = 1 and SRF = 1; otherwise 0
   inputs: CDKN1B (inhibits), CDKN1A (inhibits), NFkB (activates), AP1 (activates), NFAT (activates), CREB1 (activates), SRF (activates)
- Survival: level 1 if Foxo1 = 0 and Bclxl = 1 and NFkB = 1 and AP1 = 1 and NFAT = 1 and CREB1 = 1; otherwise 0
   inputs: Foxo1 (inhibits), Bclxl (activates), NFkB (activates), AP1 (activates), NFAT (activates), CREB1 (activates)
- Anergy: level 1 if AP1 = 0 and NFAT = 1; otherwise 0
   inputs: AP1 (inhibits), NFAT (activates)